Receptor: D3Z4M4
Organism: Mus musculus

Ligands in cell-cell communication lists:
- Fn1 (Fibronectin): listed by OmniPath ligrecextra; PMID 1972721